Pathway figure: Working model of the mechanistic interaction of miR-335-5p and CPNE1 in the control of the EGFR signaling pathway: miR-335-5p regulates CPNE1 expression via EGFR signaling in NSCLC
Paper: CPNE1 is a target of miR-335-5p and plays an important role in the pathogenesis of non-small cell lung cancer. Haicheng Tang, et al. J Exp Clin Cancer Res. 2018;37:131. PMC6029376, Fig. 7
Automatic matches of the figure's words to Homo sapiens gene names (unchecked): EGF, CPNE1, SRC, CDH2, CCND1, MMP9

Caption: A working model of the mechanistic interaction of miR-335-5p and CPNE1 in the control of the EGFR signaling pathway: miR-335-5p regulates CPNE1 expression via EGFR signaling in NSCLC
